Organism: Burkholderia mallei (strain ATCC 23344)

Member: Bifunctional protein FolD, gene folD (BMA1724), UniProt Q62IX5, EC 1.5.1.5, 3.5.4.9
  (6R)-5,10-methylene-5,6,7,8-tetrahydrofolate + NADP(+) = (6R)-5,10-methenyltetrahydrofolate + NADPH [RHEA:22812]
  (6R)-5,10-methenyltetrahydrofolate + H2O = (6R)-10-formyltetrahydrofolate + H(+) [RHEA:23700]
  Function: Catalyzes the oxidation of 5,10-methylenetetrahydrofolate to 5,10-methenyltetrahydrofolate and then the hydrolysis of 5,10-methenyltetrahydrofolate to 10-formyltetrahydrofolate.
  Evidence for the pathway: by sequence model
Member: Serine hydroxymethyltransferase 1, gene glyA1 (BMA2075), UniProt Q62I16, EC 2.1.2.1
  (6R)-5,10-methylene-5,6,7,8-tetrahydrofolate + glycine + H2O = (6S)-5,6,7,8-tetrahydrofolate + L-serine [RHEA:15481]
  Cofactors: pyridoxal 5'-phosphate
  Location: Cytoplasm
  Function: Catalyzes the reversible interconversion of serine and glycine with tetrahydrofolate (THF) serving as the one-carbon carrier. This reaction serves as the major source of one-carbon groups required for the biosynthesis of purines, thymidylate, methionine, and other important biomolecules. Also exhibits THF-independent aldolase activity toward beta-hydroxyamino acids, producing glycine and aldehydes, via a retro-aldol mechanism.
  Evidence for the pathway: by sequence model
Member: Serine hydroxymethyltransferase 2, gene glyA2 (BMAA0471), UniProt Q62DI5, EC 2.1.2.1
  (6R)-5,10-methylene-5,6,7,8-tetrahydrofolate + glycine + H2O = (6S)-5,6,7,8-tetrahydrofolate + L-serine [RHEA:15481]
  Cofactors: pyridoxal 5'-phosphate
  Location: Cytoplasm
  Evidence for the pathway: by sequence model

Pathway: tetrahydrofolate interconversion (one-carbon metabolism) in Burkholderia mallei (strain ATCC 23344).
